Type: protein
Organism: Homo sapiens

Targets:
- [this protein] up-regulates the quantity of peptide antigen (small molecule) by chemical modification. PMID 31810556
- [this protein] down-regulates the quantity of oligopeptide (small molecule) by chemical modification. PMID 31810556

Regulator: IFI30
Identifier: P13284
Protein name: Gamma-interferon-inducible lysosomal thiol reductase